Organism: Homo sapiens

Receptors in cell-cell communication lists:
1. CD47 (Leukocyte surface antigen CD47): listed by Baccin 2019 (via LIANA), CellChatDB (via LIANA), CellChatDB v2, CellTalkDB, Cellinker (via LIANA), EMBRACE (via LIANA), LIANA consensus, LRdb, NicheNet v1, NicheNet v2, OmniPath ligrecextra, Ramilowski 2015, Raredon 2019, connectomeDB2020, iTALK; THBS signalling; ecm-receptor; KEGG: hsa04512; secreted ligand; literature supported; stimulation; Matrix glycoproteins; PMID 8550562
2. ITGA4 (Integrin alpha-4): listed by CellTalkDB, Cellinker (via LIANA), ConnectomeDB2025, EMBRACE (via LIANA), LIANA consensus, LRdb, NicheNet v2, OmniPath ligrecextra, Ramilowski 2015, connectomeDB2020, iTALK; secreted ligand; literature supported; stimulation; PMID 14699013
3. ITGA6 (Integrin alpha-6): listed by CellTalkDB, Cellinker (via LIANA), ConnectomeDB2025, EMBRACE (via LIANA), LIANA consensus, LRdb, NicheNet v2, OmniPath ligrecextra, Ramilowski 2015, connectomeDB2020, iTALK; secreted ligand; literature supported; stimulation; PMID 12909644
4. NOTCH3 (Neurogenic locus notch homolog protein 3): listed by Baccin 2019 (via LIANA), CellTalkDB, Cellinker (via LIANA), EMBRACE (via LIANA), LIANA consensus, LRdb, NicheNet v2, OmniPath ligrecextra, Ramilowski 2015, connectomeDB2020, iTALK; secreted ligand; literature supported; PMID 19147503
5. CD36 (Platelet glycoprotein 4): listed by CellChatDB (via LIANA), CellChatDB v2, CellPhoneDB v5, CellTalkDB, ConnectomeDB2025, LIANA consensus, LRdb, NicheNet v2, OmniPath ligrecextra; THBS signalling; ecm-receptor; KEGG: hsa04512; Signaling by Thrombospondin precursor; ligand-receptor; stimulation; PMID 20714802
6. ITGB1 (Integrin beta-1): listed by CellTalkDB, ConnectomeDB2025, EMBRACE (via LIANA), LRdb, NicheNet v2, OmniPath ligrecextra, Ramilowski 2015, connectomeDB2020, iTALK; secreted ligand; literature supported; stimulation; PMID 15292271, 12909644, 14699013
7. NOTCH4 (Neurogenic locus notch homolog protein 4): listed by CellTalkDB, EMBRACE (via LIANA), LIANA consensus, LRdb, NicheNet v2, OmniPath ligrecextra, Ramilowski 2015, iTALK; putative; PMID 32196115
8. SDC1 (Syndecan-1): listed by CellChatDB (via LIANA), CellChatDB v2, Cellinker (via LIANA), LIANA consensus, NicheNet v2, OmniPath ligrecextra; THBS signalling; ecm-receptor; KEGG: hsa04512; stimulation; PMID 1969657
9. ITGA3+ITGB1: listed by CellChatDB (via LIANA), CellChatDB v2, Cellinker (via LIANA), LIANA consensus, OmniPath ligrecextra; THBS signalling; ecm-receptor; KEGG: hsa04512; PMID 14699013, 12909644, 15292271
10. ITGAV+ITGB3: listed by CellChatDB (via LIANA), CellChatDB v2, LIANA consensus, OmniPath ligrecextra; THBS signalling; ecm-receptor; KEGG: hsa04512
11. ITGB3 (Integrin beta-3): listed by CellTalkDB, LRdb, NicheNet v2, OmniPath ligrecextra; stimulation; PMID 32196115
12. SDC4 (Syndecan-4): listed by CellChatDB (via LIANA), CellChatDB v2, OmniPath ligrecextra; THBS signalling; ecm-receptor; KEGG: hsa04512; stimulation
13. LRP2 (Low-density lipoprotein receptor-related protein 2): listed by Cellinker (via LIANA), NicheNet v2
14. LRP4 (Low-density lipoprotein receptor-related protein 4): listed by Cellinker (via LIANA), NicheNet v2
15. ITGA3 (Integrin alpha-3): listed by NicheNet v2
16. LRP1 (Prolow-density lipoprotein receptor-related protein 1): listed by NicheNet v1; predicted

Ligand: THBS2
Protein name: Thrombospondin-2